Pectin degradation in Aspergillus nidulans (strain FGSC A4 / ATCC 38163 / CBS 112.46 / NRRL 194 / M139) (Emericella nidulans)

Class: Glycan metabolism

Sub-pathway: 2-dehydro-3-deoxy-D-gluconate from pectin
Step 1 of 5: Pectinesterase A, gene pmeA, UniProt Q5B7U0, EC 3.1.1.11
  [(1->4)-alpha-D-galacturonosyl methyl ester](n) + n H2O = [(1->4)-alpha-D-galacturonosyl](n) + n methanol + n H(+) [RHEA:22380] PMID:16844780
  Location: Secreted
Step 2 of 5: Pectate lyase plyB, gene plyB, UniProt Q00645, EC 4.2.2.2
  Eliminative cleavage of (1->4)-alpha-D-galacturonan to give oligosaccharides with 4-deoxy-alpha-D-galact-4-enuronosyl groups at their non-reducing ends.
  Cofactors: Ca(2+)
  Location: Secreted
